Pathway: NAD(+) biosynthesis
Organism: Neisseria meningitidis serogroup A / serotype 4A (strain DSM 15465 / Z2491)

Class: Cofactor biosynthesis

Sub-pathway: iminoaspartate from L-aspartate (oxidase route)
Step 1 of 1: L-aspartate oxidase, gene nadB (NMA2092), UniProt Q9JSX4, EC 1.4.3.16
  L-aspartate + O2 => iminosuccinate + H2O2 [RHEA:25876]
  Cofactors: FAD
  Location: Cytoplasm
  Evidence for the pathway: by similarity

Sub-pathway: nicotinate D-ribonucleotide from nicotinate
Step 1 of 1: Nicotinate phosphoribosyltransferase, gene pncB (NMA1706), UniProt Q9JTM8, EC 6.3.4.21
  5-phospho-alpha-D-ribose 1-diphosphate + nicotinate + ATP + H2O = nicotinate beta-D-ribonucleotide + ADP + phosphate + diphosphate [RHEA:36163]
  Evidence for the pathway: by sequence model

Sub-pathway: deamido-NAD(+) from nicotinate D-ribonucleotide
Step 1 of 1: Probable nicotinate-nucleotide adenylyltransferase, gene nadD (NMA0416), UniProt P57089, EC 2.7.7.18
  nicotinate beta-D-ribonucleotide + ATP + H(+) = deamido-NAD(+) + diphosphate [RHEA:22860]

Sub-pathway: quinolinate from iminoaspartate
Step 1 of 1: Quinolinate synthase, gene nadA (NMA2090), UniProt Q9JSX6, EC 2.5.1.72
  iminosuccinate + dihydroxyacetone phosphate => quinolinate + phosphate + 2 H2O + H(+) [RHEA:25888]
  Cofactors: [4Fe-4S] cluster
  Location: Cytoplasm
  Evidence for the pathway: by sequence model
